# Candesartan cilexetil and hydrochlorothiazide (JP19)
KEGG drug D09196
Also called: Ecard (TN)

Properties:
- Component: Candesartan cilexetil, Hydrochlorothiazide

Efficacy:
- Antihypertensive

Diseases:
- Hypertension

Interactions:
- Drug interaction

Class:
- Cardiovascular agent
- DG01925  Renin-angiotensin system inhibitor
- DG03231  Antihypertensive

Classification:
- Anatomical Therapeutic Chemical (ATC) classification > C CARDIOVASCULAR SYSTEM > C09 AGENTS ACTING ON THE RENIN-ANGIOTENSIN SYSTEM > C09D ANGIOTENSIN II RECEPTOR BLOCKERS (ARBs), COMBINATIONS > C09DA Angiotensin II receptor blockers (ARBs) and diuretics > C09DA06 Candesartan and diuretics
- USP drug classification > Cardiovascular Agents > Cardiovascular Agents, Combinations > Candesartan Cilexetil/ Hydrochlorothiazide
- Therapeutic category of drugs in Japan > 2  Agents affecting individual organs > 21  Cardiovascular agents > 214  Antihypertensives > 2149  Others
- Drug groups > Cardiovascular agent > DG01925  Renin-angiotensin system inhibitor
- Drug groups > Cardiovascular agent > DG03231  Antihypertensive
- Drug classes > Cardiovascular agent > DG03231  Antihypertensive
- Drugs listed in the Japanese Pharmacopoeia > Chemicals

Comment:
- Therapeutic category: 2149
- ATC code: C09DA06
- Product: D09196<JP/US>

Cross-references:
- PubChem: 96025876
